Heptanol
Rattus norvegicus, Comparative Toxicogenomics Database, MeSH D019850

Heptanol results in decreased phosphorylation of protein:
- Gja1 (PMID 16563290)
